GDP-4-dehydro-3,6-dideoxymannose (cpd25668) in ModelSEED biochemistry

formula C16H21N5O14P2, charge -2, mass 571.0; SMILES C[C@H]1O[C@H](OP(=O)([O-])OP(=O)([O-])OC[C@H]2O[C@@H](n3cnc4c(=O)[nH]c(N)nc43)[C@H](O)[C@@H]2O)[C@@H](O)CC1=O; InChIKey ACAXSHCRYZSKNE-FFJBUIDMSA-L

Synonyms: GDP-4-dehydro-3,6-dideoxy-alpha-D-mannose; GDP-4-keto-3,6-dideoxy-alpha-D-mannose(2-); GDP-4-keto-3,6-dideoxymannose; guanosine 5'-[3-(3,6-dideoxy-alpha-D-threo-hexopyranosyl-4-ulose) diphosphate]

KEGG C20612; MetaCyc CPD-9392; ChEBI 73931

Formed in:
- 2 H+ + GDP-4-dehydro-D-rhamnose <=> H2O + GDP-4-dehydro-3,6-dideoxymannose (rxn25264)
- L-Glutamate + GDP-4-dehydro-D-rhamnose <=> NH3 + 2-Oxoglutarate + GDP-4-dehydro-3,6-dideoxymannose (rxn46362, EC 4.2.1.168)
Consumed in:
- H+ + GDP-4-dehydro-3,6-dideoxymannose + NADH-P-OR-NOP <=> GDP-L-colitose + NAD-P-OR-NOP (rxn25265, EC 1.1.1.356)
- NADPH + H+ + GDP-4-dehydro-3,6-dideoxymannose <=> NADP + GDP-L-colitose (rxn37384)
- NADH + H+ + GDP-4-dehydro-3,6-dideoxymannose <=> NAD + GDP-L-colitose (rxn37385, EC 1.1.1.356)
- NH3 + GDP-4-dehydro-3,6-dideoxymannose => H2O + H+ + 2-GDP-[(2S,3S,6R)-5-imino-6-methyloxan-3-ol] (rxn42791)